2-((4-(1-methyl-4-pyridin-4-yl-1H-pyrazol-3-yl)phenoxy)methyl)quinoline
organism not stated, Comparative Toxicogenomics Database, MeSH C545121

2-((4-(1-methyl-4-pyridin-4-yl-1H-pyrazol-3-yl)phenoxy)methyl)quinoline results in decreased activity of protein:
- PDE10A (PMID 21777010)
